hsa-miR-3606-3p
Homo sapiens, miRTarBase

Content: experimentally tested microRNA to target interactions; genes are those of the organism named

Weak evidence from HITS-CLIP, PMID 19536157 (9):
- SLC2A11 (solute carrier family 2 member 11)
- WDR33 (WD repeat domain 33)
- DYRK4 (dual specificity tyrosine phosphorylation regulated kinase 4)
- SRSF12 (serine and arginine rich splicing factor 12)
- TRDN (triadin)
- DCC (DCC netrin 1 receptor)
- SH2D1A (SH2 domain containing 1A)
- PDLIM5 (PDZ and LIM domain 5)
- CLPB (ClpB family mitochondrial disaggregase)

Weak evidence from HITS-CLIP, PMID 21572407 (1):
ZBTB7A

Weak evidence from HITS-CLIP, PMID 23313552 (6):
- LMNB1 (lamin B1)
- MCFD2 (multiple coagulation factor deficiency 2, ER cargo receptor complex subunit)
- MYO1B (myosin IB)
- NEGR1 (neuronal growth regulator 1)
- SNX4 (sorting nexin 4)
- ZNF451 (zinc finger protein 451)

Weak evidence from HITS-CLIP, PMID 23824327 (51):
- PTPRB (protein tyrosine phosphatase receptor type B)
- KIF5A (kinesin family member 5A)
- ABHD10 (abhydrolase domain containing 10, depalmitoylase)
- C1orf56 (chromosome 1 open reading frame 56)
- UBN2 (ubinuclein 2)
- VN1R1 (vomeronasal 1 receptor 1)
- CREG2 (cellular repressor of E1A stimulated genes 2)
- TNNC1 (troponin C1, slow skeletal and cardiac type)
- TMEM107 (transmembrane protein 107)
- NEDD1 (NEDD1 gamma-tubulin ring complex targeting factor)
- CADM2 (cell adhesion molecule 2)
- NDUFS1 (NADH:ubiquinone oxidoreductase core subunit S1)
- IFNB1 (interferon beta 1)
- ASCL1 (achaete-scute family bHLH transcription factor 1)
- RASAL2 (RAS protein activator like 2)
- CCDC71L (coiled-coil domain containing 71 like)
- OTUD7B (OTU deubiquitinase 7B)
- TCF7L2 (transcription factor 7 like 2)
- FBH1 (F-box DNA helicase 1)
- HS3ST5 (heparan sulfate-glucosamine 3-sulfotransferase 5)
- SPOP (speckle type BTB/POZ protein)
- SNTG1 (syntrophin gamma 1)
- DTX3L (deltex E3 ubiquitin ligase 3L)
- TFDP2 (transcription factor Dp-2)
- GALC (galactosylceramidase)
- C4orf36 (chromosome 4 open reading frame 36)
- ZNF562 (zinc finger protein 562)
- PRDM10 (PR/SET domain 10)
- RORB (RAR related orphan receptor B)
- ZNF582 (zinc finger protein 582)
- ZBTB37 (zinc finger and BTB domain containing 37)
- PIP4P2 (phosphatidylinositol-4,5-bisphosphate 4-phosphatase 2)
- ZNF486 (zinc finger protein 486)
- CEP68 (centrosomal protein 68)
- ZMAT4 (zinc finger matrin-type 4)
- CACNG6 (calcium voltage-gated channel auxiliary subunit gamma 6)
- HDAC4 (histone deacetylase 4)
- VASP (vasodilator stimulated phosphoprotein)
- STC2 (stanniocalcin 2)
- NXPE1 (neurexophilin and PC-esterase domain family member 1)
- PUS3 (pseudouridine synthase 3)
- SC5D (sterol-C5-desaturase)
- HHIP (hedgehog interacting protein)
- HOXD12 (homeobox D12)
- QTMAN (queuosine-tRNA mannosyltransferase)
- MAP3K2 (mitogen-activated protein kinase kinase kinase 2)
- FYB1 (FYN binding protein 1)
- NGDN (neuroguidin)
- SRPK2 (SRSF protein kinase 2)
- ATXN7L1 (ataxin 7 like 1)
- ITIH5 (inter-alpha-trypsin inhibitor heavy chain 5)

Weak evidence from HITS-CLIP, PMID 24906430 (2):
- REEP5 (receptor accessory protein 5)
- DYNC1LI1 (dynein cytoplasmic 1 light intermediate chain 1)

Weak evidence from HITS-CLIP, PMID 27418678 (6):
EIF2AK2, MCM8, MOSMO, SETD5, SLC25A37, TNC

Weak evidence from PAR-CLIP, HITS-CLIP, PMID 21572407 (1):
RC3H1

Weak evidence from PAR-CLIP, PMID 20371350 (21):
ATP2B1, ATP8B4, BACH1, CPEB3, DUSP3, EIF4A3, FLVCR1, FMN1, KRAS, LIMS1, MBNL1, NACA, NACA2, NOM1, SF1, SIX1, TASOR2, TFDP1, ZNF207, ZNF644, ZRANB1

Weak evidence from PAR-CLIP, PMID 21572407 (22):
- TNFRSF21 (TNF receptor superfamily member 21)
- ZNF264 (zinc finger protein 264)
- BLTP3A (bridge-like lipid transfer protein family member 3A)
- KLHDC10 (kelch domain containing 10)
- TWF1 (twinfilin actin binding protein 1)
- SAR1A (secretion associated Ras related GTPase 1A)
- PEG10 (paternally expressed 10)
- ZFP30 (ZFP30 zinc finger protein)
- PRKACB (protein kinase cAMP-activated catalytic subunit beta)
- MOB1A (MOB kinase activator 1A)
- RNF6 (ring finger protein 6)
- ZNF529 (zinc finger protein 529)
- FKBP1A (FKBP prolyl isomerase 1A)
- ZNF598 (zinc finger protein 598, E3 ubiquitin ligase)
- CHIC1 (cysteine rich hydrophobic domain 1)
- BTN3A3 (butyrophilin subfamily 3 member A3)
- DCUN1D3 (defective in cullin neddylation 1 domain containing 3)
- HSPA13 (heat shock protein family A (Hsp70) member 13)
- ZCCHC9 (zinc finger CCHC-type containing 9)
- CNOT6L (CCR4-NOT transcription complex subunit 6 like)
- UTP14C (UTP14C small subunit processome component)
- NAP1L1 (nucleosome assembly protein 1 like 1)

Weak evidence from PAR-CLIP, PMID 22012620 (19):
- IPO7 (importin 7)
- NUP37 (nucleoporin 37)
- ATP6V0E2 (ATPase H+ transporting V0 subunit e2)
- PSD3 (pleckstrin and Sec7 domain containing 3)
- ETNK1 (ethanolamine kinase 1)
- ENPP6 (ectonucleotide pyrophosphatase/phosphodiesterase 6)
- TNPO1 (transportin 1)
- TRIM4 (tripartite motif containing 4)
- USP46 (ubiquitin specific peptidase 46)
- MBOAT2 (membrane bound glycerophospholipid O-acyltransferase 2)
- AFF4 (ALF transcription elongation factor 4)
- HDIP1 (HDAC and MIER1 interacting protein 1)
- PIGA (phosphatidylinositol glycan anchor biosynthesis class A)
- VCF1 (VCP nuclear cofactor family member 1)
- BTG1 (BTG anti-proliferation factor 1)
- C3orf52 (chromosome 3 open reading frame 52)
- JMJD1C (jumonji domain containing 1C)
- PLA2G4D (phospholipase A2 group IVD)
- FJX1 (four-jointed box kinase 1)

Weak evidence from PAR-CLIP, PMID 22100165 (19):
TRPS1 ZNF654 LOH12CR2 TP53INP1 ZNF37A ZNF75A KCNAB1 FIBIN EHD3 AVPR1A ZNF555 XPR1 GOLGA8B LHFPL3 GOLGA8A SGIP1 PLCG1 CHD8 ZNF704

Weak evidence from PAR-CLIP, PMID 22291592 (1):
CREB1

Weak evidence from PAR-CLIP, PMID 23446348 (13):
- GSK3B (glycogen synthase kinase 3 beta)
- FZD9 (frizzled class receptor 9)
- TPPP (tubulin polymerization promoting protein)
- POU2F2 (POU class 2 homeobox 2)
- SLC8A1 (solute carrier family 8 member A1)
- FTH1 (ferritin heavy chain 1)
- YWHAB (tyrosine 3-monooxygenase/tryptophan 5-monooxygenase activation protein beta)
- NIPA1 (NIPA magnesium transporter 1)
- H3-3B (H3.3 histone B)
- ZNF333 (zinc finger protein 333)
- CDCA7 (cell division cycle associated 7)
- CD164 (CD164 molecule)
- ZXDA (zinc finger X-linked duplicated A)

Weak evidence from PAR-CLIP, PMID 23592263 (9):
ALG9, CDK6, DICER1, GLUD1, KANSL1, NUFIP2, RREB1, SUMO1, TMEM245

Weak evidence from PAR-CLIP, PMID 23708386 (1):
- EDN3 (endothelin 3)

Weak evidence from PAR-CLIP, PMID 24398324 (3):
- YWHAZ (tyrosine 3-monooxygenase/tryptophan 5-monooxygenase activation protein zeta)
- NHLRC3 (NHL repeat containing 3)
- CREBZF (CREB/ATF bZIP transcription factor)

Weak evidence from PAR-CLIP, PMID 26701625 (1):
HOXC11

Weak evidence from PAR-CLIP, PMID 27292025 (3):
CCSER2, GTF3C4, MAP7
